UFD1
Organism: Homo sapiens

Complexes listed under this subunit:
NPLOC4, UFD1 [PDB, hu.MAP, hu.MAP2; PDB:7wwq]